One subsystem of OptFlux repository model iCyj826, a genome-scale metabolic model of an organism that the file does not name: 5 reactions and 4 genes.
The model file names no subsystems; reactions are grouped by the subsystem or pathway that their identifiers have in BiGG, VMH, KEGG or MetaCyc, so a group may be only a fragment of its pathway.

1. Pyridoxamine-5'-phosphate:oxygen oxidoreductase (deaminating), EC 1.4.3.5
   H2O + O2 + Pyridoxamine phosphate -> NH3 + H2O2 + Pyridoxal phosphate  (cytosol)
   Genes: Cyan7822_4340

2. Pyridoxine 5-phosphate:oxygen oxidoreductase (deaminating), EC 1.4.3.5
   O2 + Pyridoxine phosphate <-> H2O2 + H+ + Pyridoxal phosphate  (cytosol)
   Genes: Cyan7822_4340

3. D-erythrose 4-phosphate:NAD+ oxidoreductase, EC 1.2.1.72
   H2O + NAD + D-Erythrose4-phosphate <-> NADH + 2 H+ + 4-Phosphoerythronate  (cytosol)
   Genes: Cyan7822_4423

4. NAD-dependent threonine 4-phosphate dehydrogenase, EC 1.1.1.262
   NAD + 4-(Phosphonooxy)-threonine -> NADH + H+ + 2-Amino-3-oxo-4-phosphonooxybutyrate  (cytosol)
   Genes: Cyan7822_0196

5. pyridoxine 5'-phosphate synthase, EC 2.6.99.2
   1-deoxy-D-xylulose5-phosphate + 3-Amino-2-oxopropyl phosphate <-> 2 H2O + 2 H+ + Phosphate + Pyridoxine phosphate  (cytosol)
   Genes: Cyan7822_5110

Subsystem: Vitamin B6 metabolism